Nanchangmycin biosynthetic gene cluster (DoBISCUIT) (part 2 of 2)

Organism: Streptomyces nanchangensis; strain NS3226

- nanG2 (Nanch_00180, AF521085 71140-70145, -): putative dTDP-glucose 4,6-dehydratase. 4-O-methyl-L-rhodinose; 2.3 modification addition of sugar moiety; EC 4.2.1.46
  note: dTDP-D-glucose-4,6-dehydratase
  PMID 12770825: A complete gene cluster from Streptomyces nanchangensis NS3226 encoding biosynthesis of the polyether ionophore nanchangmycin. (Chem Biol. , 2003) Curator's comment: Nanchangmycin生合成のためのcomplete gene clusterの報告。 (complete clusterと言っているが、同定されたclusterがNanchangmycin生合成に十分かは確認されていない。) 配列解析からの機能予測。 NanG2: dTDP-D-glucose-4,6-dehydratase 6-deoxysugar生合成の早期段階に関与。 Related Reference ACC Q194R3 NITE Mith_00070 PmId PMID 9150235: Cloning and insertional inactivation of Streptomyces argillaceus genes involved in the earliest steps of biosynthesis of the sugar moieties of the antitumor polyketide mithramycin. (J Bacteriol. , 1997) Curator's comment: 12th(Q194R3) 71%, 1e-127 Streptomyces argillaceus_mtmE dTDP-glucose 4,6-dehydratase (EC 4.2.1.46) E. coli発現タンパクで活性みている。 mtmD: glucose-1-phosphate:dTTP thymidylyl transferase mtmE: dTDP-D-glucose 4,6-dehydratase
- nanG1 (Nanch_00190, AF521085 72045-71137, -): putative glucose-1-phosphate thymidylyltransferase putative dTDP-glucose synthase. 4-O-methyl-L-rhodinose; 2.3 modification addition of sugar moiety; EC 2.7.7.24
  note: putative glucose-1-phosphate thymidylyltransferase
  PMID 12770825: A complete gene cluster from Streptomyces nanchangensis NS3226 encoding biosynthesis of the polyether ionophore nanchangmycin. (Chem Biol. , 2003) Curator's comment: Nanchangmycin生合成のためのcomplete gene clusterの報告。 (complete clusterと言っているが、同定されたclusterがNanchangmycin生合成に十分かは確認されていない。) 配列解析からの機能予測。 NanG1: Glucose-1-phosphate:TTP thymidylyl transferase 6-deoxysugar生合成の早期段階に関与。 Related Reference ACC P26393 PmId PMID 8382158: Purification, characterization and HPLC assay of Salmonella glucose-1-phosphate thymidylyl-transferase from the cloned rfbA gene. (Eur J Biochem. , 1993) Curator's comment: 221st(P26393) 52%, 4e-86 Salmonella typhimurium_rmlA(rfbA) Glucose-1-phosphate thymidylyltransferase(EC 2.7.7.24) ACC P37744 PmId PMID 11697907: Kinetic and crystallographic analyses support a sequential-ordered bi bi catalytic mechanism for Escherichia coli glucose-1-phosphate thymidylyltransferase. (J Mol Biol. , 2001) Curator's comment: 239th(P37744) 52%, 5e-86 E.coli_rmlA1 Glucose-1-phosphate thymidylyltransferase 1(EC 2.7.7.24)
- nanA7 (Nanch_00200, AF521085 76990-72050, -): polyketide synthase. 1.1 PKS
  note: PKS
  modules and substrates: 10 methylmalonyl-CoA
  domain order (lower case is inactive): KS - AT - KR - ACP
  PMID 12770825: A complete gene cluster from Streptomyces nanchangensis NS3226 encoding biosynthesis of the polyether ionophore nanchangmycin. (Chem Biol. , 2003) Curator's comment: Nanchangmycin生合成のためのcomplete gene clusterの報告。 (complete clusterと言っているが、同定されたclusterがNanchangmycin生合成に十分かは確認されていない。) NanA7: PKS Module 10(KS, ATp, KR, ACP)
- nanE (Nanch_00210, AF521085 77864-76992, -): thioesterase. unusual type; 1.4 Other
  note: putative epoxide hydrolase
  PMID 12770825: A complete gene cluster from Streptomyces nanchangensis NS3226 encoding biosynthesis of the polyether ionophore nanchangmycin. (Chem Biol. , 2003) PMID 16984884: Identification of NanE as the thioesterase for polyether chain release in nanchangmycin biosynthesis. (Chem Biol. , 2006) PMID 18482697: Mechanism of thioesterase-catalyzed chain release in the biosynthesis of the polyether antibiotic nanchangmycin. (Chem Biol. , 2008) Curator's comment: [PMID: 12770825](2003) nanchangmycin生合成のためのcomplete gene clusterの報告。 (complete clusterと言っているが、同定されたclusterがNanchangmycin生合成に十分かは確認されていない。) 配列解析からの機能予測 NanE: Epoxidase hydrolase NanOのepoxide形成に引き続くそれらの開環を担うことが示唆されている。 --- その後の報告でPKSからのpolyketide鎖(polyether鎖)の放出をすることがわかっている。 --- [PMID: 16984884](2006) recombinant CR domain, ACP-CR didomain, NanEがテストされたとき、NanEだけがpolyether-SNACを加水分解した。よってNanEがpolyketide鎖(polyether鎖)の放出を担うthioesteraseである。 CR(chain-releasing) domainは、nanchangmycin PKSの最終moduleにあるACP14の下流に融合したdomain. --- [PMID: 18482697](2008) glycosyl transferase gene nanG5のdeletionもnanchangmycin生合成を廃止することから、NanEはnanchangmycin生合成における最終ステップを触媒することを強く示す。 NanEのcatalytic triadの同定もしている。
- nanA10 (Nanch_00220, AF521085 78263-77949, -): polyketide synthase. modification base; 1.1 PKS
  note: ACP
  modules and substrates: 13
  domain order (lower case is inactive): ACP
  PMID 12770825: A complete gene cluster from Streptomyces nanchangensis NS3226 encoding biosynthesis of the polyether ionophore nanchangmycin. (Chem Biol. , 2003) Curator's comment: nanchangmycin生合成のためのcomplete gene clusterの報告。 (complete clusterと言っているが、同定されたclusterがNanchangmycin生合成に十分かは確認されていない。) NanA10: PKS (ACP) nanA9は不完全moduleでKS and AT domainしかないが、単一ACPを持つ独立したORF=nanA10がnanA9の下流(隣ではない)にある。nanA9とA10の間には、PKSではないがnanchangmycin生合成に必要なgenesが2つ存在している。 このACP独立と、一緒に並ぶ遺伝子の構成から、module 13での鎖延伸の後、NanA10-ACPに繋がれたままpolyether構造形成が行われ、それからmodule 14での鎖延伸が起こる、ということが示唆される。
- nanO (Nanch_00230, AF521085 79763-78327, -): putative epoxidase. 3.3 modification reduction
  note: putative epoxidase
  PMID 12770825: A complete gene cluster from Streptomyces nanchangensis NS3226 encoding biosynthesis of the polyether ionophore nanchangmycin. (Chem Biol. , 2003) Curator's comment: nanchangmycin生合成のためのcomplete gene clusterの報告。 (complete clusterと言っているが、同定されたclusterがNanchangmycin生合成に十分かは確認されていない。) 配列解析からの機能予測 NanO: Epoxidase NanOはdiene中間体の2つのepoxidationsを実行する候補。 Related Reference ACC Q846W9 NITE Monen_00220 PmId PMID 12940979: Analysis of the biosynthetic gene cluster for the polyether antibiotic monensin in Streptomyces cinnamonensis and evidence for the role of monB and monC genes in oxidative cyclization. (Mol Microbiol. , 2003) Curator's comment: 3rd(Q846W9) 59%, 1e-159 Streptomyces cinnamonensis_monCI monensin epoxidase monCIのS. coelicolorにおける異種性発現で、linaloolをepoxidizeする能力が10-20倍に増加することを確認している。
- nanI (Nanch_00240, AF521085 80769-79828, -): putative epoxide hydrolase/cyclase. 3.4 other modification
  note: putative ketosteroid isomerase
  PMID 12770825: A complete gene cluster from Streptomyces nanchangensis NS3226 encoding biosynthesis of the polyether ionophore nanchangmycin. (Chem Biol. , 2003) Curator's comment: nanchangmycin生合成のためのcomplete gene clusterの報告。 (complete clusterと言っているが、同定されたclusterがNanchangmycin生合成に十分かは確認されていない。) 配列解析からの機能予測。 NanI: Ketosteroid isomerase NanIは、NanOによるpolyepoxide産生に続くepoxide ring openings and acetalizationsのカスケードを担うと考えられている。 Related Reference ACC Q846W7 NITE Monen_00240 PmId PMID 16632258: Evidence for the role of the monB genes in polyether ring formation during monensin biosynthesis. (Chem Biol. , 2006) Curator's comment: >N-term 3rd(Q846W7) 50%, 2e-31, N末部分hit Streptomyces cinnamonensis_monBI Probable monensin biosynthesis isomerase [DoBISCUIT]putative epoxide hydrolase/cyclase --- [PMID: 16632258](2006) monBI and/or monBII genesの削除は、monensins A and Bの代わりにC-3-O-demethylmonensinsと多くのminor components(C-9-epi-monensin Aを含む)のmixtureを産生する株をもたらす。これら全てのminor componentsは、酸の処理によってmonensinsに効率的に変換された。 MonBI- and MonBII-欠損mutantsの産物のパターンは同一。 よってepoxide開環と随伴性のpolyether環形成がMonB enzymesによって触媒されると示唆される。 これに一致して、MonB-type enzymesの構造がRhodococcus erythropolis由来limonene-1,2-epoxide hydrolaseの構造に近しく似ていることがhomology modelingで示された。 MonBI and MonBIIがheterodimerを形成し、epoxide hydrolase/cyclaseとして働くことが提唱されている。 MonBI, MonBII それぞれの役割はわかっていない。 ACC Q846W8 NITE Monen_00230 PmId PMID 12940979: Analysis of the biosynthetic gene cluster for the polyether antibiotic monensin in Streptomyces cinnamonensis and evi
- nanA9 (Nanch_00250, AF521085 83192-80784, -): polyketide synthase. modification base; 1.1 PKS
  note: PKS
  modules and substrates: 13
  domain order (lower case is inactive): KS - AT
  PMID 12770825: A complete gene cluster from Streptomyces nanchangensis NS3226 encoding biosynthesis of the polyether ionophore nanchangmycin. (Chem Biol. , 2003) Curator's comment: nanchangmycin生合成のためのcomplete gene clusterの報告。 (complete clusterと言っているが、同定されたclusterがNanchangmycin生合成に十分かは確認されていない。) NanA9: PKS Module 13(KS, ATp) nanA9は不完全moduleでKS and AT domainしかないが、単一ACPを持つ独立したORF=nanA10がnanA9の下流(隣ではない)にある。nanA9とA10の間には、PKSではないがnanchangmycin生合成に必要なgenesが2つ存在している。 このACP独立と、一緒に並ぶ遺伝子(nanI, nanO, nanE)の構成から、module 13での鎖延伸の後、NanA10-ACPに繋がれたままpolyether構造形成が行われ、それからmodule 14での鎖延伸が起こる、ということが示唆される。
- nanA11 (Nanch_00260, AF521085 89759-83196, -): polyketide synthase. 1.1 PKS
  note: PKS
  modules and substrates: 14 methylmalonyl-CoA
  domain order (lower case is inactive): KS - AT - DH - ER - KR - ACP
  PMID 12770825: A complete gene cluster from Streptomyces nanchangensis NS3226 encoding biosynthesis of the polyether ionophore nanchangmycin. (Chem Biol. , 2003) Curator's comment: nanchangmycin生合成のためのcomplete gene clusterの報告。 (complete clusterと言っているが、同定されたclusterがNanchangmycin生合成に十分かは確認されていない。) NanA11: PKS Module 14(KS, ATp, DH, ER, KR, ACP, CR)
- nanA8 (Nanch_00270, AF521085 100138-89771, -): polyketide synthase. 1.1 PKS
  note: PKS
  modules and substrates: 11 methylmalonyl-CoA; 12 methylmalonyl-CoA
  domain order (lower case is inactive): KS - AT - KR - ACP - KS - AT - DH - KR - ACP
  PMID 12770825: A complete gene cluster from Streptomyces nanchangensis NS3226 encoding biosynthesis of the polyether ionophore nanchangmycin. (Chem Biol. , 2003) Curator's comment: nanchangmycin生合成のためのcomplete gene clusterの報告。 (complete clusterと言っているが、同定されたclusterがNanchangmycin生合成に十分かは確認されていない。) NanA8: PKS Module 11(KS, ATp, KR, ACP) Module 12(KS, ATp, DH, KR, ACP)
- nanP (Nanch_00280, AF521085 101467-100196, -): putative cytochrome P450. C-30 hydroxylate; 3.3 modification reduction
  note: putative cytochrome P450
  PMID 12770825: A complete gene cluster from Streptomyces nanchangensis NS3226 encoding biosynthesis of the polyether ionophore nanchangmycin. (Chem Biol. , 2003) Curator's comment: nanchangmycin生合成のためのcomplete gene clusterの報告。 (complete clusterと言っているが、同定されたclusterがNanchangmycin生合成に十分かは確認されていない。) 配列解析からの機能予測 NanP: Cytochrome P450 おそらくC-30におけるmethyl基の酸化に関連している。 Related Reference ACC Q846W4 NITE Monen_00270 PmId PMID 8017935: Production of 26-deoxymonensins A and B by Streptomyces cinnamonensis in the presence of Metyrapone. (Appl Environ Microbiol. , 1994) Curator's comment: 2nd(Q846W4) 68%, 1e-163 Streptomyces cinnamonensis_monD Monensin hydroxylase [Monen_00270]cytochrome P450(C-26 hydroxylate) S. cinnamonensisをcytochrome P450 enzymesの強力な特異的inhibitorであるmetyrapone存在下で培養した時、C-26 dehydroxy-monensinsが形成されたことが示されている。
- nanR3 (Nanch_00290, AF521085 101593-102600, +): putative LacI family transcriptional regulator. 4.1 transcriptional regulator
  note: putative LacI family transcription regulator
  PMID 12770825: A complete gene cluster from Streptomyces nanchangensis NS3226 encoding biosynthesis of the polyether ionophore nanchangmycin. (Chem Biol. , 2003) Curator's comment: nanchangmycin生合成のためのcomplete gene clusterの報告。 (complete clusterと言っているが、同定されたclusterがNanchangmycin生合成に十分かは確認されていない。) 配列解析からの機能予測 NanR3: Transcription regulator NanR3はLacI family regulatorなどtranscriptional regulatorに似ている。 Related Reference ACC P37947 PmId PMID 8407808: The degA gene product accelerates degradation of Bacillus subtilis phosphoribosylpyrophosphate amidotransferase in Escherichia coli. (J Bacteriol. , 1993) Curator's comment: 102nd(P37947) 32%, 2e-37 B.subtilis_degA HTH-type transcriptional regulator degA glutamine phosphoribosylpyrophosphate (PRPP)amidotransferaseの分解にdegAが関与していることを示している。また、配列から、LacI classの転写制御因子であるとしている。
- nanR4 (Nanch_00300, AF521085 102600-103541, +): putative AraC family transcriptional regulator. 4.1 transcriptional regulator
  note: probable araC family transcription regulator
  PMID 12770825: A complete gene cluster from Streptomyces nanchangensis NS3226 encoding biosynthesis of the polyether ionophore nanchangmycin. (Chem Biol. , 2003) Curator's comment: nanchangmycin生合成のためのcomplete gene clusterの報告。 (complete clusterと言っているが、同定されたclusterがNanchangmycin生合成に十分かは確認されていない。) 配列解析からの機能予測 NanR4: Transcription regulator nanR4は、AraC family activatorsなどと相同性のあるtranscriptional regulatorをコードしている。 Family/Domain FD IPR018060 Curator's comment: [IPR018060] Helix-turn-helix, AraC domain (Domain) function; sequence-specific DNA binding transcription factor activity
- nanG6 (Nanch_00310, AF521085 105025-103451, -): putative glycosyltransferase. 5.1 general function
  note: putative glycosyltransferase
  PMID 12770825: A complete gene cluster from Streptomyces nanchangensis NS3226 encoding biosynthesis of the polyether ionophore nanchangmycin. (Chem Biol. , 2003) Curator's comment: nanchangmycin生合成のためのcomplete gene clusterの報告。 (complete clusterと言っているが、同定されたclusterのみでNanchangmycinが生合成できるかは確認されていない。) nanG6はglycosyltransferase homologsをコードするが、deoxysugar生合成に必要なその他のgenesとcluster形成しておらず、おそらく一次代謝に関係する。 付近の配列解析から、nanG6がnanchangmycin gene clusterのright borderであると示唆されている。 Related Reference ACC Q9RP57 PmId PMID 10531250: Molecular characterization of the locus encoding biosynthesis of the lipopolysaccharide O antigen of Escherichia coli serotype O113. (Infect Immun. , 1999) Curator's comment: 63th(Q9RP57) 28%, 3e-19 E.coli_wbnE WbnE rfb locus (contains a cluster of nine genes) are involved in the O113 O-antigen biosynthesis. Family/Domain FD IPR001296 Curator's comment: [IPR001296] Glycosyl transferase, group 1 (Domain)
- nanG7 (Nanch_00320, AF521085 104970-106805, +): hypothetical protein. 5.4 hypothetical protein
  note: putative glycosyltransferase
  PMID 12770825: A complete gene cluster from Streptomyces nanchangensis NS3226 encoding biosynthesis of the polyether ionophore nanchangmycin. (Chem Biol. , 2003) Curator's comment: nanchangmycin生合成のためのcomplete gene clusterの報告。 (complete clusterと言っているが、同定されたclusterのみでNanchangmycinが生合成できるかは確認されていない。) nanG7はglycosyltransferase homologsをコードするが、deoxysugar生合成に必要なその他のgenesとcluster形成しておらず、おそらく一次代謝に関係し、nanchangmycin gene clusterには含まれない。
- nanG8 (Nanch_00330, AF521085 107876-106815, -): putative glycosidase. 5.1 general function

PKS Type: TypeI modular
Starter Unit: malonyl-CoA
Chain Length: 15
Sugar Unit: 4-O-methyl-L-rhodinose
Classification: Polyether
Activity: Antibacterial, Insecticidal, Ionophore
Composition: C47H78O14, Nanchangmycin

References
A complete gene cluster from Streptomyces nanchangensis NS3226 encoding biosynthesis of the polyether ionophore nanchangmycin. Sun Y, Zhou X, Dong H, Tu G, Wang M, Wang B, Deng Z. Chem Biol. 10 (2003) 431-41, PMID 12770825
Identification of NanE as the thioesterase for polyether chain release in nanchangmycin biosynthesis. Liu T, You D, Valenzano C, Sun Y, Li J, Yu Q, Zhou X, Cane DE, Deng Z. Chem Biol. 13 (2006) 945-55, PMID 16984884
Mechanism of thioesterase-catalyzed chain release in the biosynthesis of the polyether antibiotic nanchangmycin. Liu T, Lin X, Zhou X, Deng Z, Cane DE. Chem Biol. 15 (2008) 449-58, PMID 18482697